# ent-3beta-Hydroxycassa-12,15-dien-2-one
KEGG compound C21826

[Properties]
* Formula: C20H30O2
* Exact mass: 302.2246
* Mol weight: 302.45

[Reactions]
* ent-Cassa-12,15-diene + 3 [Reduced NADPH---hemoprotein reductase] + 3 Oxygen <=> ent-3beta-Hydroxycassa-12,15-dien-2-one + 3 [Oxidized NADPH---hemoprotein reductase] + 4 H2O (R11981, EC 1.14.14.69)
* ent-Cassa-12,15-dien-2-one + [Reduced NADPH---hemoprotein reductase] + Oxygen <=> ent-3beta-Hydroxycassa-12,15-dien-2-one + [Oxidized NADPH---hemoprotein reductase] + H2O (R11984, EC 1.14.14.69)
* ent-Cassa-12,15-diene-2beta,3beta-diol + [Reduced NADPH---hemoprotein reductase] + Oxygen <=> ent-3beta-Hydroxycassa-12,15-dien-2-one + [Oxidized NADPH---hemoprotein reductase] + 2 H2O (R11986, EC 1.14.14.69)

[Pathways]
* Diterpenoid biosynthesis (map00904)
* Biosynthesis of secondary metabolites (map01110)
